Pathway: isopentenyl diphosphate biosynthesis via DXP pathway
Organism: Paramagnetospirillum magneticum (strain ATCC 700264 / AMB-1) (Magnetospirillum magneticum)

Class: Isoprenoid biosynthesis

Sub-pathway: isopentenyl diphosphate from 1-deoxy-D-xylulose 5-phosphate
Step 2 of 6: Bifunctional enzyme IspD/IspF, gene ispDF (amb2363), UniProt Q2W4Q8, EC 2.7.7.60, 4.6.1.12
  2-C-methyl-D-erythritol 4-phosphate + CTP + H(+) = 4-CDP-2-C-methyl-D-erythritol + diphosphate [RHEA:13429]
  4-CDP-2-C-methyl-D-erythritol 2-phosphate = 2-C-methyl-D-erythritol 2,4-cyclic diphosphate + CMP [RHEA:23864]
  Cofactors: a divalent metal cation
  Function: Bifunctional enzyme that catalyzes the formation of 4-diphosphocytidyl-2-C-methyl-D-erythritol from CTP and 2-C-methyl-D-erythritol 4-phosphate (MEP) (IspD), and catalyzes the conversion of 4-diphosphocytidyl-2-C-methyl-D-erythritol 2-phosphate (CDP-ME2P) to 2-C-methyl-D-erythritol 2,4-cyclodiphosphate (ME-CPP) with a corresponding release of cytidine 5-monophosphate (CMP) (IspF).
  Evidence for the pathway: by sequence model
Step 3 of 6: 4-diphosphocytidyl-2-C-methyl-D-erythritol kinase, gene ispE (amb4435), UniProt Q2VYT6, EC 2.7.1.148
  4-CDP-2-C-methyl-D-erythritol + ATP = 4-CDP-2-C-methyl-D-erythritol 2-phosphate + ADP + H(+) [RHEA:18437]
  Evidence for the pathway: by sequence model
Step 4 of 6: Bifunctional enzyme IspD/IspF, gene ispDF (amb2363), UniProt Q2W4Q8, EC 2.7.7.60, 4.6.1.12
  2-C-methyl-D-erythritol 4-phosphate + CTP + H(+) = 4-CDP-2-C-methyl-D-erythritol + diphosphate [RHEA:13429]
  4-CDP-2-C-methyl-D-erythritol 2-phosphate = 2-C-methyl-D-erythritol 2,4-cyclic diphosphate + CMP [RHEA:23864]
  Cofactors: a divalent metal cation
  Function: Bifunctional enzyme that catalyzes the formation of 4-diphosphocytidyl-2-C-methyl-D-erythritol from CTP and 2-C-methyl-D-erythritol 4-phosphate (MEP) (IspD), and catalyzes the conversion of 4-diphosphocytidyl-2-C-methyl-D-erythritol 2-phosphate (CDP-ME2P) to 2-C-methyl-D-erythritol 2,4-cyclodiphosphate (ME-CPP) with a corresponding release of cytidine 5-monophosphate (CMP) (IspF).
  Evidence for the pathway: by sequence model
